MNXR206822: reaction in the MetaNetX namespace

Reaction: CMP + keratan sulfate II boisynthesis, precursor 2 + 2 H(+) = CMP-N-acetyl-beta-neuraminate + keratan sulfate II biosynthesis, precursor 1
Mass and charge balanced.
Compounds:
- CMP (MNXM1103302; chebi:60377), C9H12N3O8P, charge -2, SMILES NC1=NC(=O)N([C@@H]2O[C@H](COP(=O)([O-])[O-])[C@@H](O)[C@H]2O)C=C1
- keratan sulfate II boisynthesis, precursor 2 (MNXM1560650; vmhM:ksii_core4_pre2), C44H69N5O31, charge -4, SMILES CC([O-])=NC1C(O)C[C@@](O[C@@H]2[C@H](O)[C@@H](O)[C@@H](O[C@@H]3[C@@H](O)[C@H](N=C(C)[O-])[C@H](O[C@@H]4[C@@H](O)[C@H](N=C(C)[O-])[C@H](O[C@@H]5[C@H](O)[C@@H](N=C(C)[O-])C(OC[C@H](N)C(=O)O)O[C@@H]5CO)O[C@H]4CO)O[C@H]3CO)O[C@@H]2CO)(C(=O)O)OC1C(O)C(O)CO
- H(+) (MNXM1; mnx:PROTON), H, charge 1, SMILES [H+]
- CMP-N-acetyl-beta-neuraminate (MNXM1103953; chebi:57812), C20H29N4O16P, charge -2, SMILES CC(=O)N[C@H]1[C@H]([C@H](O)[C@H](O)CO)O[C@](OP(=O)([O-])OC[C@H]2O[C@@H](N3C=CC(N)=NC3=O)[C@H](O)[C@@H]2O)(C(=O)[O-])C[C@@H]1O
- keratan sulfate II biosynthesis, precursor 1 (MNXM1560648; vmhM:ksii_core4_pre1), C33H54N4O23, charge -2, SMILES CC([O-])=N[C@@H]1[C@H](O[C@@H]2[C@H](O)[C@@H](N=C(C)[O-])C(OC[C@H](N)C(=O)O)O[C@@H]2CO)O[C@@H](CO)[C@H](O[C@@H]2O[C@@H](CO)[C@H](O[C@H]3O[C@H](CO)[C@H](O)[C@H](O)[C@H]3O)[C@@H](O)[C@@H]2N=C(C)O)[C@H]1O

The same reaction in each source database:
- VMH S23T4g: CMP-N-acetyl-beta-neuraminate(2-) + keratan sulfate II biosynthesis, precursor 1 => h + keratan sulfate II boisynthesis, precursor 2 + CMP
